Reaction: H2O + 2-Hydroxy-3-methylbenzalpyruvate <-> Pyruvate + 3-Methylsalicylaldehyde (SABIO-RK)
Pathways: Degradation of aromatic compounds; Microbial metabolism in diverse environments; Naphthalene degradation
KEGG Reaction: R06913